A0A0G2JF74
Organism: Mus musculus

Ligands in cell-cell communication lists:
Q3U5F6: listed by OmniPath ligrecextra; PMID 9128259, 8621728
Sell (L-selectin): listed by OmniPath ligrecextra; PMID 10725346
Selp (P-selectin): listed by OmniPath ligrecextra; PMID 10713099, 17064811, 9129046, 19118202, 26627825, 11081633, 17145710, 9128259